EC 4.2.1.1: carbonic anhydrase (BRENDA) (part 7 of 30)
Reaction: H2CO3 = CO2 + H2O

ึzensoy, O.; Nishimori, I.; Vullo, D.; Puccetti, L.; Scozzafava, A.; Supuran, C.T. Carbonic anhydrase inhibitors: inhibition of the human transmembrane isozyme XIV with a library of aromatic/heterocyclic sulfonamides (2005), Bioorg. Med. Chem., 13, 6089-6093.
Organisms: Homo sapiens
Ki: 0.000056 mM for N-[4-(aminosulfonyl)phenyl]propanamide (pH 7.5, catalytic domain of cloned isoenzyme); 0.000068 mM for 4-[(phenylsulfonyl)amino]benzenesulfonamide (pH 7.5, catalytic domain of cloned isoenzyme); 0.000073 mM for N-[4-(aminosulfonyl)phenyl]benzamide (pH 7.5, catalytic domain of cloned isoenzyme); 0.000076 mM for 4-[(acetyloxy)amino]-N-[4-(aminosulfonyl)phenyl]benzenesulfonamide (pH 7.5, catalytic domain of cloned isoenzyme); 0.000079 mM for N-[4-(aminosulfonyl)phenyl]pentanamide (pH 7.5, catalytic domain of cloned isoenzyme); 0.000079 mM for 4-[2-[([[4-(aminosulfonyl)phenyl]amino]carbonothioyl)amino]ethyl]benzenesulfonamide (pH 7.5, catalytic domain of cloned isoenzyme); 0.000079 mM for 4-(aminosulfonyl)-N-[2-[4-(aminosulfonyl)phenyl]ethyl]benzamide (pH 7.5, full-length recombinant enzyme); 0.000083 mM for N-[4-(aminosulfonyl)phenyl]butanamide (pH 7.5, catalytic domain of cloned isoenzyme); 0.000083 mM for 4-[[(phenylsulfonyl)amino]methyl]benzenesulfonamide (pH 7.5, catalytic domain of cloned isoenzyme); 0.000085 mM for N-[4-(aminosulfonyl)phenyl]butanamide (pH 7.5, catalytic domain of cloned isoenzyme); 0.000085 mM for 4-[2-[([[4-(aminosulfonyl)phenyl]amino]carbonothioyl)amino]ethyl]benzenesulfonamide (pH 7.5, full-length recombinant enzyme); 0.000103 mM for homosulfanilamide (pH 7.5, catalytic domain of cloned isoenzyme); 0.000106 mM for N-[4-(aminosulfonyl)phenyl]propanamide (pH 7.5, catalytic domain of cloned isoenzyme); 0.000112 mM for N-[4-(aminosulfonyl)phenyl]-2,2,2-trifluoroacetamide (pH 7.5, catalytic domain of cloned isoenzyme); 0.000113 mM for 4-[(methylsulfonyl)amino]benzenesulfonamide (pH 7.5, catalytic domain of cloned isoenzyme); 0.000135 mM for N-[4-(aminosulfonyl)phenyl]acetamide (pH 7.5, catalytic domain of cloned isoenzyme); 0.000136 mM for N-[4-(aminosulfonyl)phenyl]-2,2-dimethylpropanamide (pH 7.5, catalytic domain of cloned isoenzyme); 0.000138 mM for N-[4-(aminosulfonyl)phenyl]-2-methylpropanamide (pH 7.5, catalytic domain of cloned isoenzyme); 0.000139 mM for N-[4-(aminosulfonyl)phenyl]-2-methylpropanamide (pH 7.5, catalytic domain of cloned isoenzyme); 0.000146 mM for 4-[(anilinocarbonyl)amino]-6-chlorobenzene-1,3-disulfonamide (pH 7.5, catalytic domain of cloned isoenzyme); 0.000147 mM for N-[4-(aminosulfonyl)phenyl]pentanamide (pH 7.5, catalytic domain of cloned isoenzyme); 0.000203 mM for 4-[2-[(anilinocarbonothioyl)amino]ethyl]benzenesulfonamide (pH 7.5, full-length recombinant enzyme); 0.000237 mM for 4-[[(anilinocarbonothioyl)amino]methyl]benzenesulfonamide (pH 7.5, full-length recombinant enzyme); 0.000249 mM for N-[4-(aminosulfonyl)phenyl]-2,2-dimethylpropanamide (pH 7.5, catalytic domain of cloned isoenzyme); 0.00026 mM for 4-[2-[(anilinocarbonyl)amino]ethyl]benzenesulfonamide (pH 7.5, full-length recombinant enzyme); 0.000294 mM for sulfanilamide (pH 7.5, catalytic domain of cloned isoenzyme); 0.000348 mM for 4-[(anilinocarbonyl)amino]-6-chlorobenzene-1,3-disulfonamide (pH 7.5, catalytic domain of cloned isoenzyme); 0.00043 mM for 4-[(anilinocarbonyl)amino]-6-chlorobenzene-1,3-disulfonamide (pH 7.5, full-length recombinant enzyme); 0.000465 mM for 4-[[(phenylsulfonyl)amino]methyl]benzenesulfonamide (pH 7.5, full-length recombinant enzyme); 0.00088 mM for 4-[(acetyloxy)amino]-N-[4-(aminosulfonyl)phenyl]benzenesulfonamide (pH 7.5, full-length recombinant enzyme); 0.000935 mM for 4-[(phenylsulfonyl)amino]benzenesulfonamide (pH 7.5, full-length recombinant enzyme); 0.00125 mM for 4-[(methylsulfonyl)amino]benzenesulfonamide (pH 7.5, full-length recombinant enzyme); 0.001345 mM for N-[4-(aminosulfonyl)phenyl]benzamide (pH 7.5, full-length recombinant enzyme); 0.00143 mM for N-[4-(aminosulfonyl)phenyl]-2,2,2-trifluoroacetamide (pH 7.5, full-length recombinant enzyme); 0.00145 mM for 3-[(anilinocarbonyl)amino]benzenesulfonamide (pH 7.5, full-length recombinant enzyme); 0.0023 mM for N-[4-(aminosulfonyl)phenyl]pentanamide (pH 7.5, full-length recombinant enzyme); 0.00235 mM for N-[4-(aminosulfonyl)phenyl]butanamide (pH 7.5, full-length recombinant enzyme)
Ki: 0.0024 mM for N-[4-(aminosulfonyl)phenyl]-2-methylpropanamide (pH 7.5, full-length recombinant enzyme); 0.00265 mM for N-[4-(aminosulfonyl)phenyl]-2,2-dimethylpropanamide (pH 7.5, full-length recombinant enzyme); 0.0029 mM for 4-aminoethylbenzenesulfonamide (pH 7.5, full-length recombinant enzyme); 0.0032 mM for homosulfanilamide (pH 7.5, full-length recombinant enzyme); 0.0037 mM for N-[4-(aminosulfonyl)phenyl]propanamide (pH 7.5, full-length recombinant enzyme); 0.0042 mM for N-[4-(aminosulfonyl)phenyl]acetamide (pH 7.5, full-length recombinant enzyme); 0.0054 mM for sulfanilamide (pH 7.5, full-length recombinant enzyme)
Names used: CA XII; carbonic anhydrase 14; carbonic anhydrase IX; carbonic anhydrase XII; carbonic anhydrase XIV; hCA IX

Wang, B.; Liu, C.Q.; Wu, Y. Effect of heavy metals on the activity of external carbonic anhydrase of microalga Chlamydomonas reinhardtii and microalgae from karst lakes (2005), Bull. Environ. Contam. Toxicol., 74, 227-233.
Organisms: Chlamydomonas reinhardtii
Natural substrates and products: external carbonic anhydrase enables algal cells to utilize HCO3- as inorganic carbon source in case that CO2 is limited externally to the plasma membrane
Substrates and products: CO2 + H2O <=> H2CO3
Inhibitors (-): Cu2+; Pb2+; Zn2+
Localisation: extracellular
Names used: external carbonic anhydrase

Haritos, V.S.; Dojchinov, G. Carbonic anhydrase metabolism is a key factor in the toxicity of CO2 and COS but not CS2 toward the flour beetle Tribolium castaneum [Coleoptera: Tenebrionidae] (2005), Comp. Biochem. Physiol. C, 140, 139-147.
Organisms: Bos taurus, Tribolium castaneum
Natural substrates and products: in mortality bioassays, carbonic anhydrase protects Tribolium castaneum from the toxicity of COS but has the opposite effect on COS toxicity. With CS2, carbonic anhydrase has a very minor role, neither facilitating, nor protecting against toxicity [Tribolium castaneum]
Substrates and products: 4-nitrophenyl acetate + H2O -> 4-nitrophenol + acetate [Bos taurus, Tribolium castaneum]; COS + H2O -> CO2 + H2S [Bos taurus, Tribolium castaneum]; CS2 + 2 H2O -> CO2 + 2 H2S [Bos taurus, Tribolium castaneum]
Inhibitors (-): acetazolamide [Bos taurus]; COS (3 mM, slightly inhibitory) [Bos taurus]; ethoxyzolamide [Bos taurus]; methazolamide [Bos taurus]
KM: 1.86 mM for COS (pH 8-9, 25°C) [Bos taurus]
kcat: 0.0005 s-1 for CS2 [Bos taurus]; 41 s-1 for COS (pH 8-9, 25°C) [Bos taurus]
Source tissue: larva [Tribolium castaneum]
Names used: carbonic anhydrase II [Bos taurus]

Wroblewski, K.; Spalthoff, S.; Zimmerman, U.J.; Post, R.L.; Sanger, J.W.; Forster, R.E. The role of carbonic anhydrase in the recovery of skeletal muscle from anoxia (2005), J. Appl. Physiol., 99, 488-498.
Organisms: Oryctolagus cuniculus
Protein: neonatal
Natural substrates and products: the Na+/H+ antiporter NHE1 is the major exporter of protons by skeletal muscle in recovery from a period of anoxia. It is essential for functioning carbonic anhydrase to be attached to NHE1 to activate it
Source tissue: myocyte (neonatal)

Marcus, E.A.; Moshfegh, A.P.; Sachs, G.; Scott, D.R. The periplasmic alpha-carbonic anhydrase activity of Helicobacter pylori is essential for acid acclimation (2005), J. Bacteriol., 187, 729-738.
Organisms: Helicobacter pylori
Natural substrates and products: CO2 + H2O -> H2CO3 (periplasmic alpha-carbonic anhydrase activity of Helicobacter pylori is essential for acid acclimation)
Substrates and products: CO2 + H2O -> H2CO3
Localisation: periplasm
Names used: alpha-CA; alpha-carbonic anhydrase; HP1186

Esbaugh, A.J.; Tufts, B.L. Evidence for a membrane-bound carbonic anhydrase in the heart of an ancient vertebrate, the sea lamprey (Petromyzon marinus) (2004), J. Comp. Physiol. B, 174, 399-406.
Organisms: Petromyzon marinus
Inhibitors (-): acetazolamide; Cu2+
Ki: 0.0000021 mM for acetazolamide (enzyme from heart membrane); 0.0000044 mM for acetazolamide (enzyme from heart membrane); 0.0043 mM for Cu2+ (enzyme from heart membrane); 0.0147 mM for Cu2+ (enzyme from heart membrane)
Localisation: membrane (bound to)
Source tissue: erythrocyte; heart

Esbaugh, A.J.; Lund, S.G.; Tufts, B.L. Comparative physiology and molecular analysis of carbonic anhydrase from the red blood cells of teleost fish (2004), J. Comp. Physiol. B, 174, 429-438.
Organisms: Cyprinus carpio, Micropterus salmoides, Sander vitreus, Oncorhynchus mykiss
Protein: Q7T2K6 [Oncorhynchus mykiss]
Substrates and products: CO2 + H2O -> H2CO3 [Cyprinus carpio, Micropterus salmoides, Oncorhynchus mykiss, Sander vitreus]
KM: 7.9 mM for CO2 [Cyprinus carpio]; 12.1 mM for CO2 [Oncorhynchus mykiss]; 16 mM for CO2 [Micropterus salmoides]; 18.8 mM for CO2 [Sander vitreus]
kcat: 17000 s-1 for CO2 [Oncorhynchus mykiss]; 22000 s-1 for CO2 [Sander vitreus]; 26000 s-1 for CO2 [Cyprinus carpio]; 49000 s-1 for CO2 [Micropterus salmoides]
Specific activity: 375.3 µmol/min/mg [Cyprinus carpio]; 455.4 µmol/min/mg [Sander vitreus]; 529.1 µmol/min/mg [Micropterus salmoides]; 984.2 µmol/min/mg [Oncorhynchus mykiss]
Localisation: cytosol [Cyprinus carpio, Micropterus salmoides, Oncorhynchus mykiss, Sander vitreus]
Source tissue: erythrocyte [Cyprinus carpio, Micropterus salmoides, Sander vitreus]; erythrocyte (high activity) [Oncorhynchus mykiss]; gill (intermediate activity) [Oncorhynchus mykiss]; heart (low activity) [Oncorhynchus mykiss]; kidney (low activity) [Oncorhynchus mykiss]; muscle (low activity) [Oncorhynchus mykiss]; spleen (low activity) [Oncorhynchus mykiss]

Özensoy, Ö.; Isik, S.; Arslan, O.; Arslan, M.; Scozzafava, A.; Supuran, C.T. Carbonic anhydrase inhibitors. Inhibition of red blood cell ostrich (Struthio camelus) carbonic anhydrase with a series of aromatic and heterocyclic sulfonamides (2005), J. Enzyme Inhib. Med. Chem., 20, 383-387.
Organisms: Struthio camelus
Substrates and products: CO2 + H2O -> H2CO3
Inhibitors (-): 3-[(anilinocarbonyl)amino]benzenesulfonamide; 4-(aminosulfonyl)-N-[2-[4-(aminosulfonyl)phenyl]ethyl]benzamide; 4-[(acetyloxy)amino]-N-[4-(aminosulfonyl)phenyl]benzenesulfonamide; 4-[(anilinocarbonyl)amino]-6-chlorobenzene-1,3-disulfonamide; 4-[(methylsulfonyl)amino]benzenesulfonamide; 4-[(phenylsulfonyl)amino]benzenesulfonamide; 4-[2-[(anilinocarbonothioyl)amino]ethyl]benzenesulfonamide; 4-[2-[(anilinocarbonyl)amino]ethyl]benzenesulfonamide; 4-[2-[([[4-(aminosulfonyl)phenyl]amino]carbonothioyl)amino]ethyl]benzenesulfonamide; 4-[[(anilinocarbonothioyl)amino]methyl]benzenesulfonamide; 4-[[(phenylsulfonyl)amino]methyl]benzenesulfonamide; 5-[[(4-bromophenyl)sulfonyl]amino]-1,3,4-thiadiazole-2-sulfonamide; 5-[[(4-nitrophenyl)sulfonyl]amino]-1,3,4-thiadiazole-2-sulfonamide; acetazolamide; ethoxzolamide; N-(5-sulfamoyl-1,3,4-thiadiazol-2-yl)furan-2-carboxamide; N-[4-(aminosulfonyl)phenyl]-2,2,2-trifluoroacetamide; N-[4-(aminosulfonyl)phenyl]-2,2-dimethylpropanamide; N-[4-(aminosulfonyl)phenyl]-2-methylpropanamide; N-[4-(aminosulfonyl)phenyl]acetamide; N-[4-(aminosulfonyl)phenyl]benzamide; N-[4-(aminosulfonyl)phenyl]butanamide; N-[4-(aminosulfonyl)phenyl]pentanamide; N-[4-(aminosulfonyl)phenyl]propanamide; sulfanilamide
Ki: 0.0000039 mM for ethoxzolamide (pH 7.5, 20°C); 0.000025 mM for 4-(aminosulfonyl)-N-[2-[4-(aminosulfonyl)phenyl]ethyl]benzamide (pH 7.5, 20°C); 0.000039 mM for 4-[2-[(anilinocarbonyl)amino]ethyl]benzenesulfonamide (pH 7.5, 20°C); 0.000062 mM for 5-[[(4-bromophenyl)sulfonyl]amino]-1,3,4-thiadiazole-2-sulfonamide (pH 7.5, 20°C); 0.000066 mM for 4-[(methylsulfonyl)amino]benzenesulfonamide (pH 7.5, 20°C); 0.000069 mM for 4-[(anilinocarbonyl)amino]-6-chlorobenzene-1,3-disulfonamide (pH 7.5, 20°C); 0.000072 mM for 5-[[(4-nitrophenyl)sulfonyl]amino]-1,3,4-thiadiazole-2-sulfonamide (pH 7.5, 20°C); 0.00026 mM for N-[4-(aminosulfonyl)phenyl]pentanamide (pH 7.5, 20°C); 0.000303 mM for acetazolamide (pH 7.5, 20°C); 0.000318 mM for 4-[[(phenylsulfonyl)amino]methyl]benzenesulfonamide (pH 7.5, 20°C); 0.000397 mM for N-[4-(aminosulfonyl)phenyl]butanamide (pH 7.5, 20°C); 0.00054 mM for N-[4-(aminosulfonyl)phenyl]-2,2-dimethylpropanamide (pH 7.5, 20°C); 0.00057 mM for sulfanilamide (pH 7.5, 20°C); 0.000573 mM for N-[4-(aminosulfonyl)phenyl]-2-methylpropanamide (pH 7.5, 20°C); 0.000768 mM for N-(5-sulfamoyl-1,3,4-thiadiazol-2-yl)furan-2-carboxamide (pH 7.5, 20°C); 0.00243 mM for 4-[(phenylsulfonyl)amino]benzenesulfonamide (pH 7.5, 20°C); 0.0026 mM for 4-[(acetyloxy)amino]-N-[4-(aminosulfonyl)phenyl]benzenesulfonamide (pH 7.5, 20°C); 0.00297 mM for 4-[[(anilinocarbonothioyl)amino]methyl]benzenesulfonamide (pH 7.5, 20°C); 0.00298 mM for 4-[2-[(anilinocarbonothioyl)amino]ethyl]benzenesulfonamide (pH 7.5, 20°C); 0.00303 mM for 4-[2-[([[4-(aminosulfonyl)phenyl]amino]carbonothioyl)amino]ethyl]benzenesulfonamide (pH 7.5, 20°C); 0.003245 mM for N-[4-(aminosulfonyl)phenyl]benzamide (pH 7.5, 20°C); 0.0036 mM for N-[4-(aminosulfonyl)phenyl]propanamide (pH 7.5, 20°C); 0.00365 mM for 3-[(anilinocarbonyl)amino]benzenesulfonamide (pH 7.5, 20°C); 0.00455 mM for N-[4-(aminosulfonyl)phenyl]acetamide (pH 7.5, 20°C); 0.0047 mM for N-[4-(aminosulfonyl)phenyl]-2,2,2-trifluoroacetamide (pH 7.5, 20°C)
kcat: 1200000 s-1 for CO2 (pH 7.5, 20°C)
Source tissue: erythrocyte

Demir, Y.; Nadaroglu, H.; Demir, N. Purification and characterization of carbonic anhydrase from bovine stomach and effects of some known inhibitors on enzyme activity (2005), J. Enzyme Inhib. Med. Chem., 20, 75-80.
Organisms: Bos taurus
Substrates and products: 4-nitrophenyl acetate + H2O -> 4-nitrophenol + acetate
Inhibitors (-): KSCN (uncompetitive inhibition of outer peripheral, cytosolic, inner peripheral and integral isoenzyme); NaN3 (uncompetitive inhibition of outer peripheral, cytosolic, inner peripheral and integral isoenzyme); sulfanilamide (uncompetitive inhibition of outer peripheral, cytosolic, inner peripheral and integral isoenzyme)
Ki: 0.000094 mM for KSCN (pH 7.4, 20°C, inner peripheral isoenzyme); 0.000119 mM for sulfanilamide (pH 7.4, 20°C, outer peripheral isoenzyme); 0.00013 mM for sulfanilamide (pH 7.4, 20°C, cytosolic isoenzyme); 0.000134 mM for KSCN (pH 7.4, 20°C, cytosolic isoenzyme); 0.00015 mM for NaN3 (pH 7.4, 20°C, integral isoenzyme); 0.000152 mM for KSCN (pH 7.4, 20°C, outer peripheral isoenzyme); 0.000165 mM for KSCN (pH 7.4, 20°C, integral isoenzyme); 0.00023 mM for sulfanilamide (pH 7.4, 20°C, inner peripheral isoenzyme); 0.000285 mM for sulfanilamide (pH 7.4, 20°C, integral isoenzyme); 0.00033 mM for NaN3 (pH 7.4, 20°C, cytosolic isoenzyme); 0.000596 mM for NaN3 (pH 7.4, 20°C, inner peripheral isoenzyme); 0.000668 mM for NaN3 (pH 7.4, 20°C, outer peripheral isoenzyme)
KM: 0.541 mM for 4-nitrophenyl acetate (pH 7.4, 20°C, cytosolic isoenzyme); 0.625 mM for 4-nitrophenyl acetate (pH 7.4, 20°C, outer peripheral isoenzyme); 0.785 mM for 4-nitrophenyl acetate (pH 7.4, 20°C, inner peripheral isoenzyme); 0.862 mM for 4-nitrophenyl acetate (pH 7.4, 20°C, integral isoenzyme)
Localisation: cytosol; outer peripheral, inner peripheral or integral localization
Source tissue: stomach

Esbaugh, A.J.; Perry, S.F.; Bayaa, M.; Georgalis, T.; Nickerson, J.; Tufts, B.L.; Gilmour, K.M. Cytoplasmic carbonic anhydrase isozymes in rainbow trout Oncorhynchus mykiss: comparative physiology and molecular evolution (2005), J. Exp. Biol., 208, 1951-1961.
Organisms: Oncorhynchus mykiss
Protein: CA2 (Q6R4A2), Q7T2K6
Substrates and products: CO2 + H2O -> H2CO3
Inhibitors (-): acetazolamide; Cl-
Ki: 0.00000121 mM for acetazolamide; 0.00000134 mM for acetazolamide; 0.00006134 mM for Cl-; 0.00006203 mM for Cl-
KM: 8.72 mM for CO2; 23.26 mM for CO2
kcat: 89000 s-1 for CO2; 302800 s-1 for CO2
Source tissue: erythrocyte; erythrocyte (induction of anemia causes 30-60fold increase in anaemic animals); gill; unlike isoenzyme TCAb, isoenzyme TCAc lacks tissue specificity and may be expressed in the cytoplasm of all cells
Names used: carbonic anhydrase 2; cytoplasmic carbonic anhydrase; erythrocyte carbonic anhydrase; TCAb; TCAc

del Pilar Corena, M.; VanEkeris, L.; Salazar, M.I.; Bowers, D.; Fiedler, M.M.; Silverman, D.; Tu, C.; Linser, P.J. Carbonic anhydrase in the adult mosquito midgut (2005), J. Exp. Biol., 208, 3263-3273.
Organisms: Aedes aegypti, Aedes albopictus, Anopheles albimanus, Anopheles quadrimaculatus, Culex nigripalpus, Culex quinquefasciatus, Ochlerotatus taeniorhynchus
Natural substrates and products: the enzyme might play a key role in maintenance of midgut pH [Aedes aegypti, Culex quinquefasciatus, Aedes albopictus, Culex nigripalpus, Ochlerotatus taeniorhynchus, Anopheles albimanus, Anopheles quadrimaculatus]
Source tissue: midgut (preferentially associated with the posterior midgut in both males and females) [Aedes aegypti, Culex quinquefasciatus, Aedes albopictus, Culex nigripalpus, Ochlerotatus taeniorhynchus, Anopheles albimanus, Anopheles quadrimaculatus]

Kleinke, T.; Wagner, S.; John, H.; Hewett-Emmett, D.; Parkkila, S.; Forssmann, W.G.; Gros, G. A distinct carbonic anhydrase in the mucus of the colon of humans and other mammals (2005), J. Exp. Biol., 208, 487-496.
Organisms: Cavia porcellus
Inhibitors (-): SDS
Source tissue: colonic mucosa (isoenzyme specific for mucus of colon. Human mucus CA differs from cytosolic CAI and CAII, membrane-bound CAIV, and the secreted CAVI of saliva)
Subunits: x * 30000, SDS-PAGE
Molecular weight: 30000 Da (x * 30000, SDS-PAGE)

Innocenti, A.; Casini, A.; Alcaro, M.C.; Papini, A.M.; Scozzafava, A.; Supuran, C.T. Carbonic anhydrase inhibitors: the first on-resin screening of a 4-sulfamoylphenylthiourea library (2004), J. Med. Chem., 47, 5224-5229.
Organisms: Homo sapiens
Protein: recombinant
Inhibitors (-): 2-N-(4-sulfamoylphenyl)-thioformyl-L-Ala; 2-N-(4-sulfamoylphenyl)-thioformyl-L-Asn; 2-N-(4-sulfamoylphenyl)-thioformyl-L-Gln; 2-N-(4-sulfamoylphenyl)-thioformyl-L-Ile; 2-N-(4-sulfamoylphenyl)-thioformyl-L-Leu; 2-N-(4-sulfamoylphenyl)-thioformyl-L-Met; 2-N-(4-sulfamoylphenyl)-thioformyl-L-Phe; 2-N-(4-sulfamoylphenyl)-thioformyl-L-Pro; 2-N-(4-sulfamoylphenyl)-thioformyl-L-Trp; 2-N-(4-sulfamoylphenyl)-thioformyl-L-Val; acetazolamide; dichlorophenamide; dorzolamide; ethoxzolamide; methazolamide; N-[[[4-(aminosulfonyl)phenyl]amino]thioxomethyl]-L-alanine; N-[[[4-(aminosulfonyl)phenyl]amino]thioxomethyl]-L-asparagine; N-[[[4-(aminosulfonyl)phenyl]amino]thioxomethyl]-L-glutamine; N-[[[4-(aminosulfonyl)phenyl]amino]thioxomethyl]-L-isoleucine; N-[[[4-(aminosulfonyl)phenyl]amino]thioxomethyl]-L-leucine; N-[[[4-(aminosulfonyl)phenyl]amino]thioxomethyl]-L-methionine; N-[[[4-(aminosulfonyl)phenyl]amino]thioxomethyl]-L-phenylalanine; N-[[[4-(aminosulfonyl)phenyl]amino]thioxomethyl]-L-proline; N-[[[4-(aminosulfonyl)phenyl]amino]thioxomethyl]-L-tryptophan; N-[[[4-(aminosulfonyl)phenyl]amino]thioxomethyl]-L-valine
Ki: 0.000004 mM for N-[[[4-(aminosulfonyl)phenyl]amino]thioxomethyl]-L-asparagine (NovaSyn TGA-resin bound, pH 7.5, carbonic anhydrase II); 0.000004 mM for 2-N-(4-sulfamoylphenyl)-thioformyl-L-Ile (pH 7.5, carbonic anhydrase II); 0.000004 mM for 2-N-(4-sulfamoylphenyl)-thioformyl-L-Met (pH 7.5, carbonic anhydrase II); 0.000005 mM for N-[[[4-(aminosulfonyl)phenyl]amino]thioxomethyl]-L-isoleucine (NovaSyn TGA-resin bound, pH 7.5, carbonic anhydrase II); 0.000005 mM for N-[[[4-(aminosulfonyl)phenyl]amino]thioxomethyl]-L-methionine (NovaSyn TGA-resin bound, pH 7.5, carbonic anhydrase II); 0.000005 mM for N-[[[4-(aminosulfonyl)phenyl]amino]thioxomethyl]-L-valine (NovaSyn TGA-resin bound, pH 7.5, carbonic anhydrase II); 0.000005 mM for 2-N-(4-sulfamoylphenyl)-thioformyl-L-Leu (pH 7.5, carbonic anhydrase II); 0.000005 mM for 2-N-(4-sulfamoylphenyl)-thioformyl-L-Val (pH 7.5, carbonic anhydrase II); 0.000006 mM for 2-N-(4-sulfamoylphenyl)-thioformyl-L-Asn (pH 7.5, carbonic anhydrase II); 0.000006 mM for 2-N-(4-sulfamoylphenyl)-thioformyl-L-Phe (pH 7.5, carbonic anhydrase II); 0.000007 mM for N-[[[4-(aminosulfonyl)phenyl]amino]thioxomethyl]-L-leucine (NovaSyn TGA-resin bound, pH 7.5, carbonic anhydrase II); 0.000008 mM for N-[[[4-(aminosulfonyl)phenyl]amino]thioxomethyl]-L-phenylalanine (NovaSyn TGA-resin bound, pH 7.5, carbonic anhydrase II); 0.000008 mM for ethoxzolamide (pH 7.5, carbonic anhydrase II); 0.000009 mM for dorzolamide (pH 7.5, carbonic anhydrase II); 0.000009 mM for 2-N-(4-sulfamoylphenyl)-thioformyl-L-Gln (pH 7.5, carbonic anhydrase II); 0.000011 mM for N-[[[4-(aminosulfonyl)phenyl]amino]thioxomethyl]-L-glutamine (NovaSyn TGA-resin bound, pH 7.5, carbonic anhydrase II); 0.000011 mM for 2-N-(4-sulfamoylphenyl)-thioformyl-L-Trp (pH 7.5, carbonic anhydrase II); 0.000012 mM for acetazolamide (pH 7.5, carbonic anhydrase II); 0.000012 mM for 2-N-(4-sulfamoylphenyl)-thioformyl-L-Ala (pH 7.5, carbonic anhydrase II); 0.000014 mM for methazolamide (pH 7.5, carbonic anhydrase II); 0.000016 mM for N-[[[4-(aminosulfonyl)phenyl]amino]thioxomethyl]-L-alanine (NovaSyn TGA-resin bound, pH 7.5, carbonic anhydrase II); 0.00002 mM for N-[[[4-(aminosulfonyl)phenyl]amino]thioxomethyl]-L-tryptophan (NovaSyn TGA-resin bound, pH 7.5, carbonic anhydrase II); 0.000021 mM for 2-N-(4-sulfamoylphenyl)-thioformyl-L-Leu (pH 7.5, carbonic anhydrase I); 0.000022 mM for 2-N-(4-sulfamoylphenyl)-thioformyl-L-Ile (pH 7.5, carbonic anhydrase I); 0.000023 mM for N-[[[4-(aminosulfonyl)phenyl]amino]thioxomethyl]-L-leucine (NovaSyn TGA-resin bound, pH 7.5, carbonic anhydrase I); 0.000023 mM for 2-N-(4-sulfamoylphenyl)-thioformyl-L-Val (pH 7.5, carbonic anhydrase I); 0.000025 mM for N-[[[4-(aminosulfonyl)phenyl]amino]thioxomethyl]-L-isoleucine (NovaSyn TGA-resin bound, pH 7.5, carbonic anhydrase I); 0.000025 mM for ethoxzolamide (pH 7.5, carbonic anhydrase I); 0.000025 mM for 2-N-(4-sulfamoylphenyl)-thioformyl-L-Pro (pH 7.5, carbonic anhydrase II); 0.000027 mM for 2-N-(4-sulfamoylphenyl)-thioformyl-L-Asn (pH 7.5, carbonic anhydrase I); 0.000027 mM for 2-N-(4-sulfamoylphenyl)-thioformyl-L-Met (pH 7.5, carbonic anhydrase I); 0.000029 mM for N-[[[4-(aminosulfonyl)phenyl]amino]thioxomethyl]-L-asparagine (NovaSyn TGA-resin bound, pH 7.5, carbonic anhydrase I); 0.00003 mM for 2-N-(4-sulfamoylphenyl)-thioformyl-L-Phe (pH 7.5, carbonic anhydrase I); 0.000031 mM for N-[[[4-(aminosulfonyl)phenyl]amino]thioxomethyl]-L-methionine (NovaSyn TGA-resin bound, pH 7.5, carbonic anhydrase I); 0.000031 mM for N-[[[4-(aminosulfonyl)phenyl]amino]thioxomethyl]-L-valine (NovaSyn TGA-resin bound, pH 7.5, carbonic anhydrase I); 0.000038 mM for dichlorophenamide (pH 7.5, carbonic anhydrase II); 0.00004 mM for 2-N-(4-sulfamoylphenyl)-thioformyl-L-Gln (pH 7.5, carbonic anhydrase I); 0.000042 mM for N-[[[4-(aminosulfonyl)phenyl]amino]thioxomethyl]-L-phenylalanine (NovaSyn TGA-resin bound, pH 7.5, carbonic anhydrase I); 0.000047 mM for 2-N-(4-sulfamoylphenyl)-thioformyl-L-Trp (pH 7.5, carbonic anhydrase I)
Ki: 0.000048 mM for N-[[[4-(aminosulfonyl)phenyl]amino]thioxomethyl]-L-proline (NovaSyn TGA-resin bound, pH 7.5, carbonic anhydrase II); 0.000053 mM for N-[[[4-(aminosulfonyl)phenyl]amino]thioxomethyl]-L-glutamine (NovaSyn TGA-resin bound, pH 7.5, carbonic anhydrase I); 0.000058 mM for N-[[[4-(aminosulfonyl)phenyl]amino]thioxomethyl]-L-alanine (NovaSyn TGA-resin bound, pH 7.5, carbonic anhydrase I); 0.000064 mM for N-[[[4-(aminosulfonyl)phenyl]amino]thioxomethyl]-L-tryptophan (NovaSyn TGA-resin bound, pH 7.5, carbonic anhydrase I); 0.00011 mM for 2-N-(4-sulfamoylphenyl)-thioformyl-L-Pro (pH 7.5, carbonic anhydrase I); 0.000197 mM for N-[[[4-(aminosulfonyl)phenyl]amino]thioxomethyl]-L-proline (NovaSyn TGA-resin bound, pH 7.5, carbonic anhydrase I); 0.00078 mM for methazolamide (pH 7.5, carbonic anhydrase I); 0.0009 mM for acetazolamide (pH 7.5, carbonic anhydrase I); 0.0012 mM for 2-N-(4-sulfamoylphenyl)-thioformyl-L-Ala (pH 7.5, carbonic anhydrase I); 0.05 mM for dorzolamide (pH 7.5, carbonic anhydrase I)
Names used: carbonic anhydrase I; carbonic anhydrase II

Andrade, F.H.; Hatala, D.A.; McMullen, C.A. Carbonic anhydrase isoform expression and functional role in rodent extraocular muscle (2004), Pflugers Arch., 448, 547-551.
Organisms: Rattus norvegicus
Protein: Sprague Dawley
Natural substrates and products: carbonic anhydrase does not influence the fast contractile kinetics characteristic of the extraocular muscles
Inhibitors (-): 6-ethoxyzolamide
Localisation: sarcolemma (in extensor digitorum longus. Extraocular muscle has very low sarcolemmal or cytosolic carbonic anhydrase activity)
Source tissue: extensor digitorum longus (fast limb muscle, high activity of isoenzyme CA3, message levels of isoenzyme CA2 and CA4 are higher in extraocular muscle than in extensor digitorum longus, expression of isoenzyme CA5 is equivalent in extraocular muscle and extensor digitorum longus); extraocular muscle (isoenzyme CA3 is depressed, message levels of isoenzyme CA2 and CA4 are higher in extraocular muscle than in extensor digitorum longus, expression of isoenzyme CA5 is equivalent in extraocular muscle and extensor digitorum longus)

Lu, Y.K.; Theg, S.M.; Stemler, A.J. Carbonic anhydrase activity of the photosystem II OEC33 protein from pea (2005), Plant Cell Physiol., 46, 1944-1953.
Organisms: Pisum sativum
Substrates and products: CO2 + H2O -> H2CO3
Metals and ions: Mn2+ (required)
Specific activity: 14.5 µmol/min/mg
Localisation: chloroplast (membrane)
Source tissue: leaf
Post-translational modification: proteolytic modification (precursor OEC33 has a MW of 41000 Da, mature enzyme has a MW of 33000 Da)
Thermal stability: 90 °C (activity of OEC33 remains after treatment for 15 min)
Cloning: precursor OEC33 expressed in Escherichia coli
Names used: OEC33 protein

Tanaka, Y.; Nakatsuma, D.; Harada, H.; Ishida, M.; Matsuda, Y. Localization of soluble beta-carbonic anhydrase in the marine diatom Phaeodactylum tricornutum. Sorting to the chloroplast and cluster formation on the girdle lamellae (2005), Plant Physiol., 138, 207-217.
Organisms: Phaeodactylum tricornutum
Localisation: chloroplast (the soluble PtCA1 is targeted to the stroma by the bipartite sequence of Pre46AA (N-terminal presequence of 46 amino acids that does not exist in the mature PtCA1))
Post-translational modification: proteolytic modification (ptca1 cDNA possesses a presequence of 138 bp (pre138), which encodes 46 N-terminal amino acids (Pre46AA) that does not occur in the mature PtCA1. Pre46AA is relatively rich in hydrophobic amino acids and functions as a sorting signal for PtCA1)
Names used: PtCA1

Shah, G.N.; Ulmasov, B.; Waheed, A.; Becker, T.; Makani, S.; Svichar, N.; Chesler, M.; Sly, W.S. Carbonic anhydrase IV and XIV knockout mice: roles of the respective carbonic anhydrases in buffering the extracellular space in brain (2005), Proc. Natl. Acad. Sci. USA, 102, 16771-16776.
Organisms: Mus musculus
Natural substrates and products: carbonic anhydrase IV mediates buffering in the extracellular space in central nervous system; carbonic anhydrase XIV mediates buffering in the extracellular space in central nervous system
Inhibitors (-): benzolamide
Ki: 0.0002 mM for benzolamide; 0.0003 mM for benzolamide
Source tissue: brain; central nervous system; hippocampus
Names used: carbonic anhydrase IV; carbonic anhydrase XIV

Premkumar, L.; Greenblatt, H.M.; Bageshwar, U.K.; Savchenko, T.; Gokhman, I.; Sussman, J.L.; Zamir, A. Three-dimensional structure of a halotolerant algal carbonic anhydrase predicts halotolerance of a mammalian homolog (2005), Proc. Natl. Acad. Sci. USA, 102, 7493-7498.
Organisms: Dunaliella salina, Homo sapiens
Substrates and products: H2CO3 -> CO2 + H2O [Homo sapiens, Dunaliella salina]
Metals and ions: Zn2+ (monomer contains a single Zn2+) [Dunaliella salina]
KM: 19.7 mM for H2CO3 (without NaCl) [Homo sapiens]; 28.7 mM for H2CO3 (without NaCl) [Dunaliella salina]; 30.1 mM for H2CO3 (0.1 M NaCl) [Dunaliella salina]; 32.2 mM for H2CO3 (0.25 M NaCl) [Dunaliella salina]; 33.4 mM for H2CO3 (0.5 M NaCl) [Dunaliella salina]; 80.1 mM for H2CO3 (0.1 M NaCl) [Homo sapiens]
kcat: 28700 s-1 for H2CO3 (0.1 M NaCl) [Homo sapiens]; 29500 s-1 for H2CO3 (without NaCl) [Homo sapiens]; 38300 s-1 for H2CO3 (without NaCl) [Dunaliella salina]; 39100 s-1 for H2CO3 (0.5 M NaCl) [Dunaliella salina]; 41200 s-1 for H2CO3 (0.25 M NaCl) [Dunaliella salina]; 44600 s-1 for H2CO3 (0.1 M NaCl) [Dunaliella salina]
Localisation: extracellular [Dunaliella salina]
Subunits: monomer [Dunaliella salina]
Stability: enzyme retains conformational stability in low and high salt concentrations [Dunaliella salina]
Crystal structure: crystal structure of dCA II at 1.86 A resolution, vapour diffusion method [Dunaliella salina]
Names used: carbonic anhydrase I [Homo sapiens]; carbonic anhydrase II [Dunaliella salina]; dCA II [Dunaliella salina]; hCA I [Homo sapiens]

Nagelhus, E.A.; Mathiisen, T.M.; Bateman, A.C.; Haug, F.M.; Ottersen, O.P.; Grubb, J.H.; Waheed, A.; Sly, W.S. Carbonic anhydrase XIV is enriched in specific membrane domains of retinal pigment epithelium, Muller cells, and astrocytes (2005), Proc. Natl. Acad. Sci. USA, 102, 8030-8035.
Organisms: Mus musculus
Natural substrates and products: carbonic anhydrase XIV may facilitate CO2 removal from neural retina and modulate photoreceptor function
Localisation: extracellular; membrane (bound to)
Source tissue: brain; retina; retinal pigment epithelium
Names used: CA XIV; carbonic anhydrase XIV

Alber, B.E.; Ferry, J.G. A carbonic anhydrase from the archaeon Methanosarcina thermophila (1994), Proc. Natl. Acad. Sci. USA, 91, 6909-6913.
Organisms: Methanosarcina thermophila
Protein: MSTHT_0588 (P40881) (carbonic anhydrase precursor)
Inhibitors (-): acetazolamide (IC50: 0.4 mM); azide (IC50: 3.4 mM); Cyanate (IC50: 0.28 mM); cyanide (IC50: 0.31 mM); Iodide; sulfanilamide
IC50: 0.28 mM for Cyanate (IC50: 0.28 mM); 0.31 mM for cyanide (IC50: 0.31 mM); 0.4 mM for acetazolamide (IC50: 0.4 mM); 3.4 mM for azide (IC50: 3.4 mM)
Source tissue: culture condition:acetate-grown cell
Subunits: tetramer (4 * 22900, calculation from nucleotide sequence)
Molecular weight: 22900 Da (4 * 22900, calculation from nucleotide sequence); 84000 Da (gel filtration)
pI: 4 (calculation from nucleotide sequence)
Cloning: expression in Escherichia coli

Bageshwar, U.K.; Premkumar, L.; Gokhman, I.; Savchenko, T.; Sussman, J.L.; Zamir, A. Natural protein engineering: a uniquely salt-tolerant, but not halophilic, alpha-type carbonic anhydrase from algae proliferating in low- to hyper-saline environments (2004), Protein Eng. Des. Sel., 17, 191-200.
Organisms: Dunaliella salina
Protein: DCA (P54212)
Substrates and products: H2CO3 <=> CO2 + H2O
Metals and ions: KCl (enzyme retains activity at salt concentrations ranging from low salt to at least 1.5 M NaCl or KCl for CO2 hydration, 2.0 M NaCl for esterase activity and 0.5 M for bicarbonate dehydration); NaCl (enzyme retains activity at salt concentrations ranging from low salt to at least 1.5 M NaCl or KCl for CO2 hydration, 2.0 M NaCl for esterase activity and 0.5 M for bicarbonate dehydration); Zn (Zn metalloenzyme)
Inhibitors (-): acetazolamide (IC50: 97 nM); ClO4- (IC50: 2.2 mM); I- (IC50: 100 mM); N3- (IC50: about 50 mM); p-aminomethylbenzenesulfonamide (IC50: 0.0058 mM)
IC50: 0.000097 mM for acetazolamide (IC50: 97 nM); 0.0058 mM for p-aminomethylbenzenesulfonamide (IC50: 0.0058 mM); 2.2 mM for ClO4- (IC50: 2.2 mM); 50 mM for N3- (IC50: about 50 mM); 100 mM for I- (IC50: 100 mM)
KM: 37.1 mM for H2CO3 (pH 6.8, 0.1 M NaCl); 37.3 mM for H2CO3 (pH 6.8, in absence of NaCl); 45 mM for H2CO3 (pH 6.8, 0.5 M NaCl)
kcat: 39400 s-1 for H2CO3 (pH 6.8, in absence of NaCl); 41600 s-1 for H2CO3 (pH 6.8, 0.1 M NaCl); 45000 s-1 for H2CO3 (pH 6.8, 0.5 M NaCl)
Localisation: cell surface
Cloning: expression in Escherichia coli
Names used: alpha-type carbonic anhydrase; dCA I

Fisher, S.Z.; Tu, C.; Bhatt, D.; Govindasamy, L.; Agbandje-McKenna, M.; McKenna, R.; Silvermann, D.N. Speeding up proteon transfer in a fast enzyme: kinetic and crystallographic studies on the effect of hydrophobic amino acid substitutions in the active site of human carbonic anhydrase II (2007), Biochemistry, 46, 3803-3813.
Organisms: Homo sapiens
Protein: CA2 (P00918)
Substrates and products: CO2 + H2O -> H2CO3 (roles for residues 7, 62, and 67 in finetuning the properties of His64 for optimal proton transfer in catalysis)
Variants: N67L (turnover-number for hydration is 1.4fold lower than wild-type value. Turnover-number for dehydration is 5.8fold lower than wild-type value); Y7F (turnover-number for hydration is identical to wild-type value. Turnover-number for dehydration is 5.8fold lower than wild-type value)
Crystal structure: crystals of the HCA II single-site mutants Y7F, N62L, and N67L are obtained using the hanging-drop vapor diffusion method. All crystals are isomorphous and belong to space group P2(1) with mean unit cell dimensions: a = 42.7 A, b = 41.6 A, c = 72.9 A and beta = 104.6°
Cloning: expression of mutant enzymes Y7F, N62L, and N67L in Escherichia coli
Names used: carbonic anhydrase II; HCA II